STAG3 (stromal antigen 3)
Signalling relations curated in SPIKE. Organism: Homo sapiens.

Member of: SCC3 (family); Cohesin (myotic) (complex)